DUXA (double homeobox A)
Homo sapiens, CollecTRI2

Regulator class: DNA-binding transcription factor
Content: signed links from curated resources and from text mining of abstracts (ExTRI2); counts in brackets are statements of an increase or a decrease

Activated targets (1):
- KDM4E (lysine demethylase 4E): ExTRI2; PMID 33502067

Repressed targets (1):
- DUX4 (double homeobox 4): ExTRI2; PMID 36711898
